Automatic matches of the figure's words to Homo sapiens gene names (unchecked): LAT, HPX, ADO, GOT1, ACLY, IDH1, MAL, MDH1, GLUL, FH, CTH, SLC19A1, MAT2B, MAT2A, ASL, SMS, ARG1, PSPH, MTHFD1, SHMT1

Caption: Proteomics and tracing experiments reveal the presence of previously unappreciated metabolic pathways in mature RBC.(A) An overview of the central metabolic pathways that are reasonably active in RBC in the light of proteomics evidence. Di- and tri-carboxylates can be metabolised by the enzymes indicated in the bottom left corner of the panel. (B) Enzymes identified in the cytosol of RBC in the present study which may be involved in sulphur/methionine synthesis and serine/folate metabolism are shown. Some reactions catalysed by IDH1 (A) or MTHFD1 (B) can generate NADPH without the activation of the oxidative phase of the pentose phosphate pathway (A). (C) An overview of metabolic reactions in nitrogen/arginine metabolism that are theoretically possible in RBC in the light of the enzymes identified in this study. (D) An overview of the 13C1,2,3-glucose labelling experiment and expected isotopologue distribution in downstream glucose oxidation, pyruvate carboxylation and malate dehydrogenase 1-dependent generation of malate. (E) Experimental results of 13C3-alanine detection in supernatants and cell extracts of stored RBC incubated with 13C1,2,3-glucose. Median ± interquartile ranges are shown. Enzyme abbreviations are consistent with Uniprot names in Online Supplementary Table SI.
Paper: Red blood cell proteomics update: is there more to discover?. Angelo D’Alessandro, et al. Blood Transfus. 2017 Mar;15(2):182-187. PMC5336341, Figure 2
Pathway figure: Proteomics and tracing experiments reveal the presence of previously unappreciated metabolic pathways in mature RBC.(A) An overview of the central metabolic pathways that are reasonably active in RBC in the light of proteomics evidence
